MNXR164457: reaction in the MetaNetX namespace

Reaction: (+)-valencene + 2 a reduced flavin + 2 O2 = (+)-nootkatone + 2 an oxidized flavin + 3 H2O
Not balanced or not checked.
Compounds:
- (+)-valencene (MNXM3730; chebi:61700), C15H24, charge 0, SMILES C=C(C)[C@@H]1CCC2=CCC[C@@H](C)[C@]2(C)C1
- a reduced flavin (MNXM728238; chebi:62787), C12H11N4O2*, charge 0, SMILES [*]N1C2=CC(C)=C(C)C=C2NC2=C1NC(=O)NC2=O
- O2 (MNXM735438; chebi:15379), O2, charge 0, SMILES O=O
- (+)-nootkatone (MNXM64894; chebi:81377), C15H22O, charge 0, SMILES C=C(C)[C@@H]1CCC2=CC(=O)C[C@@H](C)[C@]2(C)C1
- an oxidized flavin (MNXM729100; chebi:60531), C12H8N4O2*, charge -1, SMILES [*]N1C2=CC(C)=C(C)C=C2N=C2C(=O)[N-]C(=O)N=C21
- H2O (WATER; mnx:WATER), H2O, charge 0, SMILES [H]O[H]
EC numbers: 1.14.14.M49

The same reaction in each source database:
- MetaCyc RXN-19789: (+)-valencene + 2 a reduced [NADPH-hemoprotein reductase] + 2 dioxygen => (+)-nootkatone + 2 an oxidized [NADPH-hemoprotein reductase] + 3 H2O
